Targeting to the Sec and Tat pathways
Targeting of proteins to the twin‐arginine translocation pathway. Tracy Palmer, et al. Mol Microbiol. 2020 May;113(5):861-871. PMC7317946, F1

Targeting to the Sec and Tat pathways. (a) The Sec pathway transports unfolded proteins. During co‐translational targeting to Sec, the signal sequence is recognised at the translating ribosome by ribosome‐bound signal recognition particle (SRP) and the nascent chain is guided via the SRP receptor to the Sec translocon, where the energy of protein synthesis is harnessed to drive protein transport. In the post‐translational pathway, the substrate is maintained in an unfolded conformation and guided to the Sec translocon by the ATPase, SecA. ATP hydrolysis by SecA provides the driving force for Sec‐dependent post‐translational protein export (Collinson et al., ; Lycklama a Nijeholt & Driessen, ; Rapoport, Li, & Park, ; Tsirigotaki et al., ). The Tat pathway transports folded proteins without the requirement for targeting factors. (b) Signal peptides that target to Sec and Tat pathways share a similar tripartite organisation with a positively charged n‐region, hydrophobic h‐region and polar c‐region containing a signal peptidase cleavage site (AxA). Tat signal peptides have an almost invariant pair of arginines that are embedded within a SRRxFLK motif (Berks, ). A helix destabilising residue (#), often a glycine, serine or proline towards the C‐terminal end of the h‐region, provides flexibility at this region of the signal peptide (Hamsanathan et al., ). A basic residue (+) is frequently found in the Tat signal peptide c‐region and serves as a Sec avoidance motif (Bogsch et al., ). The arrow indicates the position of signal peptide cleavage. Amino acid sequences of two E. coli Sec signal peptides, OmpA (post‐translational Sec targeting; Fekkes et al., ) and DsbA (co‐translational targeting; Schierle et al., )—basic residues in the n‐region and the signal peptidase cleavage site in the c‐region are underlined and shown in bold. Two well‐studied E. coli Tat signal peptides, SufI and TorA, are also shown. Residues that match the twin‐arginine consensus are in red, the Sec avoidance signal in bold typeface and the signal peptidase cleavage site in underline
